dePillis2007 - Seeking Bang Bang Solutions of Mixed ImmunoChemotherapy of Tumors (BioModels MODEL2003060001)

SEEKING BANG-BANG SOLUTIONS OF MIXED IMMUNO-CHEMOTHERAPY OF TUMORS
LISETTE G. DE PILLIS, K. RENEE FISTER, WEIQING GU,
CRAIG COLLINS, MICHAEL DAUB, DAVID GROSS, JAMES MOORE, BEN PRESKILL*


Abstract. 

It is known that a beneficial cancer treatment approach for a single patient often involves the administration of more than one type of therapy. The question of how best to combine multiple cancer therapies, however, is still open. In this study, we investigate the theoretical interaction of three treatment types (two biological therapies and one chemotherapy) with a growing cancer, and present an analysis of an optimal control strategy for administering all three therapies in combination. In the situations with controls introduced linearly, we find that there are conditions on which the controls exist singularly. Although bang-bang controls (on-off) reflect the drug treatment approach that is often implemented clinically, we have demonstrated, in the context of our mathematical model, that there can exist regions on which this may not be the best strategy for minimizing a tumor burden. We characterize the controls in singular regions by taking time derivatives of the switching functions. We will examine these representations and the conditions necessary for the controls to be minimizing in the singular region. We begin by assuming only one of the controls is singular on a given interval. Then we analyze the conditions on which a pair and then all three controls are singular
Publication: Seeking Bang-Bang Solutions of Mixed Immuno-Chemotherapy of Tumors | LISETTE G. DE PILLIS1, K. RENEE FISTER2, WEIQING GU1, CRAIG COLLINS2, MICHAEL DAUB3, DAVID GROSS1, JAMES MOORE1, BEN PRESKILL1* | Electronic Journal of Differential Equations , 1/ 2007 , Volume 2007 , Issue 171 , pages: 1-24 , Other Link (URL): https://scholarship.claremont.edu/hmc_fac_pub/439/ | 1 Harvey Mudd College 2 Murray State University 3 Williams College | It is known that a beneficial cancer treatment approach for a single patient often involves the administration of more than one type of therapy. The question of how best to combine multiple cancer therapies, however, is still open. In this study, we investigate the theoretical interaction of three treatment types (two biological therapies and one chemotherapy) with a growing cancer, and present an analysis of an optimal control strategy for administering all three therapies in combination. In the situations with controls introduced linearly, we find that there are conditions on which the controls exist singularly. Although bang-bang controls (on-off) reflect the drug treatment approach that is often implemented clinically, we have demonstrated, in the context of our mathematical model, that there can exist regions on which this may not be the best strategy for minimizing a tumor burden. We characterize the controls in singular regions by taking time derivatives of the switching functions. We will examine these representations and the conditions necessary for the controls to be minimizing in the singular region. We begin by assuming only one of the controls is singular on a given interval. Then we analyze the conditions on which a pair and then all three controls are singular.

Format: SBML (L2V4)

Annotations: isDerivedFrom (1 statement); PubMed 16153659; hasProperty (1 statement); Mathematical Modelling Ontology Ordinary differential equation model; isDescribedBy (1 statement)